csf3a (ZFIN:ZDB-GENE-091229-1)
GO-CAM causal activity model. Organism: Danio rerio.

Annotated activities:
- csf3a acts causally upstream of or within hematopoietic stem cell proliferation [PMID 24128862]
- csf3a acts causally upstream of or within neutrophil differentiation [PMID 24128862]
- csf3a acts causally upstream of or within embryonic hemopoiesis [PMID 19139076]
- csf3a acts causally upstream of or within myeloid cell development [PMID 24128862]
- csf3a acts causally upstream of or within hematopoietic stem cell differentiation [PMID 24128862]
- csf3a acts causally upstream of or within macrophage differentiation [PMID 24128862]
- csf3a acts causally upstream of or within myeloid cell differentiation [PMID 24128862]